A KEGG ortholog group

Pathways
PI3K-Akt signaling pathway (map04151)
Focal adhesion (map04510)
ECM-receptor interaction (map04512)
Integrin signaling (map04518)
Cytoskeleton in muscle cells (map04820)
Protein digestion and absorption (map04974)
Human papillomavirus infection (map05165)

Diseases
Ossification of the posterior longitudinal ligament of spine (H00431)
Primary dystonia (H00831)
Myosclerosis (H01338)
Bethlem myopathy (H01340)
Collagen VI myopathy (H01341)
Ullrich disease (H01778)

Functional classification
KEGG Orthology (KO) > Brite Hierarchies > Protein families: signaling and cellular processes > Exosome
KEGG Orthology (KO) > Brite Hierarchies > Protein families: signaling and cellular processes > Glycosaminoglycan binding proteins
Exosome > Exosomal proteins > Exosomal proteins of other body fluids (saliva and urine)
Glycosaminoglycan binding proteins > Heparan sulfate / Heparin > Extracellular matrix molecules
Glycosaminoglycan binding proteins > Hyaluronan > Extracellular matrix or blood plasma proteins

This ortholog is collagen type VI alpha.
KEGG ortholog K06238
Symbol: COL6A

Genes in model organisms
Homo sapiens (human): COL6A1, COL6A2, COL6A3, COL6A6, COL6A5
Mus musculus (house mouse): Col6a1, Col6a2, Col6a3, Col6a6, Col6a5, Col6a4
Rattus norvegicus (rat): Col6a1, Col6a6, Col6a4, Col6a2, Col6a3, Col6a5
Danio rerio (zebrafish): LOC100535278, col6a3, col6a4a, col6a2, col6a1

Cross-references
GO: 0030020

References
Trikka D et al. Human COL6A1: genomic characterization of the globular domains, structural and evolutionary comparison with COL6A2. Mamm Genome 8:342-5 (1997) PMID:9107679
